Regulog: GalR - Streptococcaceae
Species: Streptococcaceae
Database: RegPrecise 3
Biological process: Galactose utilization
Effector: Galactose
Regulator family: LacI
Regulator type: Transcription factor
Regulation mode: repressor
Genomes: Streptococcus pneumoniae TIGR4 (3 genes); Streptococcus mutans UA159 (4 genes); Streptococcus thermophilus CNRZ1066 (7 genes); Streptococcus mitis B6 (3 genes); Streptococcus sanguinis SK36 (4 genes); Streptococcus suis 05ZYH33 (3 genes); Streptococcus gordonii str. Challis substr. CH1 (4 genes); Streptococcus equi subsp. zooepidemicus MGCS10565 (5 genes); Streptococcus gallolyticus UCN34 (5 genes)
Most common sites: AAAATTTTAGTAAAAATAT, AAAATTTTACTAAATTTAT, GATATTTTACTAAAATTTT, AAAATTTTAGTAAAATATC, AAAATTTTAGTAAAAAACA, TATATTTTACTAAAAAAAT

Regulated gene orthologs, most conserved first:
- galK (Galactokinase (EC 2.7.1.6)): 9 of 9 genomes (SP_1853, SMU.886, str1402, smi_0520, SSA_1008, SSU05_0360, SGO_0932, Sez_1741, GALLO_0198)
- galT (Galactose-1-phosphate uridylyltransferase (EC 2.7.7.10)): 9 of 9 genomes (SP_1852, SMU.887, str1401, smi_0521, SSA_1009, SSU05_0361, SGO_0933, Sez_1742, GALLO_0199)
- galR (Galactose utilization transcriptional regulator GalR, LacI family): 9 of 9 genomes (SP_1854, SMU.885, str1403, smi_0519, SSA_1000, SSU05_0359, SGO_0904, Sez_1740, GALLO_0197)
- galE (UDP-glucose 4-epimerase (EC 5.1.3.2)): 6 of 9 genomes (SMU.888, str1400, SSA_1010, SGO_0934, Sez_1743, GALLO_0200)
- galM (Aldose 1-epimerase (EC 5.1.3.3)): 3 of 9 genomes (str1399, Sez_1744, GALLO_0137)
- lacS (Lactose and galactose permease, GPH translocator family): 1 of 9 genomes (str1398)
- lacLM (Beta-galactosidase (EC 3.2.1.23)): 1 of 9 genomes (str1397)
